Pathway figure: Panx1- and Cx-dependent mechanisms leading to platelet aggregation
Paper: Pannexin- and Connexin-Mediated Intercellular Communication in Platelet Function. Filippo Molica, et al. Int J Mol Sci. 2017 Apr;18(4):850. PMC5412434, F5

Caption: Panx1- and Cx-dependent mechanisms leading to platelet aggregation. Upon GPVI binding to collagen, Src phosphorylation occurs, which permits opening of Panx1 channels and ATP release from platelets. ATP activates P2X1 purinergic receptors, enhancing intracellular calcium concentration and therefore platelet activation and aggregation. Apart from classical anti-platelet drugs targeting signaling pathways linked to ADP and thromboxane A2 (TxA2) receptors, Panx1 inhibitors (FDA approved compounds are indicated in bold) mefloquine (Mfq), probenecid (Pbn), carbenoxolone (Cbx), Brilliant blue FCF and the specific peptide 10Panx1 have demonstrated inhibitory effects on collagen-induced aggregation (see also ). The role of Cxs in platelet aggregation remains to be further clarified. Two pathways are thought to play a role in platelet aggregation. The first one would occur after stable platelet contact is established, allowing formation of gap junctions and cAMP trafficking between adjacent platelets. cAMP has a regulatory role, inhibiting further platelet recruitment and thrombus growth. The second mechanism would involve inhibition of Cx hemichannels, resulting in diminution of the aggregation response through an as yet undefined pathway. It has been proposed, but not yet proven, that Cx hemichannels may act in a similar fashion as Panx1, thus activating P2X1 receptors via the release of ATP from intracellular space.
